DUMP biosynthesis in Desulfotalea psychrophila (strain LSv54 / DSM 12343)

Class: Pyrimidine metabolism

Sub-pathway: dUMP from dCTP (dUTP route)
Step 2 of 2: Deoxyuridine 5'-triphosphate nucleotidohydrolase, gene dut (DP2607), UniProt Q6AJZ0, EC 3.6.1.23
  dUTP + H2O = dUMP + diphosphate + H(+) [RHEA:10248]
  Cofactors: Mg(2+)
  Evidence for the pathway: by sequence model
